(9Z,12Z)-octadecadienoate(out) = (9Z,12Z)-octadecadienoate(in)
Rhea reaction RHEA:45264

Participants:
- (9Z,12Z)-octadecadienoate [linoleate] (outside): CHEBI:30245; formula C18H31O2, charge -1; SMILES CCCCC/C=C\C/C=C\CCCCCCCC(=O)[O-]
- (9Z,12Z)-octadecadienoate [linoleate] (inside): CHEBI:30245; formula C18H31O2, charge -1; SMILES CCCCC/C=C\C/C=C\CCCCCCCC(=O)[O-]
Reaction SMILES (left to right): CCCCC/C=C\C/C=C\CCCCCCCC(=O)[O-]>>CCCCC/C=C\C/C=C\CCCCCCCC(=O)[O-]
Status: approved, transport across a membrane, chemically balanced.
Gene Ontology function: GO:0005324 long-chain fatty acid transmembrane transporter activity
Specific form of: a long-chain fatty acid(out) = a long-chain fatty acid(in) (RHEA:39283)

Enzymes curated in Swiss-Prot (20 proteins, 8 organisms):
- Homo sapiens (Human): CD36, Platelet glycoprotein 4 (P16671; experimental; PMID:21395585); FABP5, Fatty acid-binding protein 5 (Q01469; experimental; PMID:21395585); SLC27A4, Long-chain fatty acid transport protein 4 (Q6P1M0; experimental; PMID:12556534, PMID:21395585); SLC27A1, Long-chain fatty acid transport protein 1 (Q6PCB7; experimental; PMID:12556534); SLC27A6, Long-chain fatty acid transport protein 6 (Q9Y2P4; experimental; PMID:12556534)
- Bos taurus (Bovine): CD36, Platelet glycoprotein 4 (P26201; by similarity); FABP5, Fatty acid-binding protein 5 (P55052; by similarity); SLC27A1, Long-chain fatty acid transport protein 1 (Q3ZKN0; by similarity)
- Macaca fascicularis (Crab-eating macaque) (Cynomolgus monkey): SLC27A4, Long-chain fatty acid transport protein 4 (Q4R3Y4; by similarity)
- Mesocricetus auratus (Golden hamster): CD36, Platelet glycoprotein 4 (P70110; by similarity)
- Mus musculus (Mouse): Slc27a6, Long-chain fatty acid transport protein 6 (E9Q9W4; by similarity); Fabp5, Fatty acid-binding protein 5 (Q05816; by similarity); Cd36, Platelet glycoprotein 4 (Q08857; curator inference; PMID:32958780); Slc27a1, Long-chain fatty acid transport protein 1 (Q60714; by similarity); Slc27a4, Long-chain fatty acid transport protein 4 (Q91VE0; by similarity)
- Pongo abelii (Sumatran orangutan) (Pongo pygmaeus abelii): SLC27A4, Long-chain fatty acid transport protein 4 (Q5RDY4; by similarity)
- Pygoscelis papua (Gentoo penguin): FABP5, Fatty acid-binding protein 5 (A0A0K0MJ13; by similarity)
- Rattus norvegicus (Rat): Fabp5, Fatty acid-binding protein 5 (P55053; by similarity); Slc27a1, Long-chain fatty acid transport protein 1 (P97849; by similarity); Cd36, Platelet glycoprotein 4 (Q07969; by similarity)

Literature: PMID:12556534, PMID:21395585
